One lipid class (a kind of Ganglioside GP1c alpha), from SwissLipids.
SMILES: [C@]1(O[C@]([C@@H]([C@H](C1)O)NC(C)=O)([C@@H]([C@H](O)CO)O)[H])(O[C@H]2[C@H]([C@H](O[C@H]([C@@H]2O)O[C@@H]3[C@H]([C@H](O[C@@H]4[C@H](O[C@]5(O[C@]([C@@H]([C@H](C5)O)NC(C)=O)([C@@H]([C@H](O[C@]6(O[C@]([C@@H]([C@H](C6)O)NC(C)=O)([C@@H]([C@@H](CO)O[C@]7(O[C@]([C@@H]([C@H](C7)O)NC(C)=O)([C@@H]([C@@H](CO)O)O)[H])C(=O)[O-])O)[H])C(=O)[O-])CO)O)[H])C([O-])=O)[C@H]([C@H](O[C@@H]8[C@H](O[C@@H](OC[C@@H]([C@@H](/C=C/CCCCCCCCCCCCCCC)O)NC(=O)*)[C@@H]([C@H]8O)O)CO)O[C@@H]4CO)O)O[C@H](CO[C@]9(O[C@]([C@@H]([C@H](C9)O)NC(C)=O)([C@@H]([C@@H](CO)O)O)[H])C(=O)[O-])[C@@H]3O)NC(C)=O)CO)O)C([O-])=O

The entry described above is Ganglioside GP1c alpha(d20:1(4E)).